Network: WNT5A-ROR signaling pathway
KEGG network element N01427, Homo sapiens
Type: Reference

[Definition]
WNT5A -> (FZD,(ROR1,ROR2)) -> DVL

[Steps]
Step 1: WNT5A activates (FZD,(ROR1,ROR2)) (((FZD1, FZD2, FZD3, FZD4, FZD5, FZD6, FZD7, FZD8, FZD9, FZD10), (ROR1, ROR2))).
Step 2: (FZD,(ROR1,ROR2)) activates DVL (DVL1, DVL2, DVL3).

[Genes]
- WNT5A; Wnt family member 5A (GeneID 7474)
- FZD1; frizzled class receptor 1 (GeneID 8321)
- FZD2; frizzled class receptor 2 (GeneID 2535)
- FZD3; frizzled class receptor 3 (GeneID 7976)
- FZD4; frizzled class receptor 4 (GeneID 8322)
- FZD5; frizzled class receptor 5 (GeneID 7855)
- FZD6; frizzled class receptor 6 (GeneID 8323)
- FZD7; frizzled class receptor 7 (GeneID 8324)
- FZD8; frizzled class receptor 8 (GeneID 8325)
- FZD9; frizzled class receptor 9 (GeneID 8326)
- FZD10; frizzled class receptor 10 (GeneID 11211)
- ROR1; receptor tyrosine kinase like orphan receptor 1 (GeneID 4919)
- ROR2; receptor tyrosine kinase like orphan receptor 2 (GeneID 4920)
- DVL1; dishevelled segment polarity protein 1 (GeneID 1855)
- DVL2; dishevelled segment polarity protein 2 (GeneID 1856)
- DVL3; dishevelled segment polarity protein 3 (GeneID 1857)

[Network maps]
- WNT signaling (nt06505)

[Pathways]
- Wnt signaling pathway (hsa04310)

[References]
- Menck K et al. The WNT/ROR Pathway in Cancer: From Signaling to Therapeutic Intervention. Cells 10:142 (2021) PMID:33445713
